# SLC6A14
Organism: Homo sapiens
Protein name: Sodium- and chloride-dependent neutral and basic amino acid transporter B(0+)

Ligands in cell-cell communication lists:
L-Glutamine: listed by MEBOCOST; metabolite transporter; PMID 26724577